ZNF711 (zinc finger protein 711)
Signalling relations curated in SPIKE. Organism: Homo sapiens.

Upstream: ATM regulates (effect not stated) ZNF711 by phosphorylation [Matsuoka 2007, PMID 17525332]